Protoheme biosynthesis in Teredinibacter turnerae (strain ATCC 39867 / T7901)

Class: Porphyrin-containing compound metabolism

Sub-pathway: protoheme from protoporphyrin-IX
Step 1 of 1: Ferrochelatase, gene hemH (TERTU_4338), UniProt C5BIF4, EC 4.98.1.1
  heme b + 2 H(+) = protoporphyrin IX + Fe(2+) [RHEA:22584]
  Location: Cytoplasm
  Function: Catalyzes the ferrous insertion into protoporphyrin IX.
  Evidence for the pathway: by sequence model
